Reaction: 1,2-Diacyl-sn-glycerol(16:1(9Z)/20:5(5Z,8Z,11Z,14Z,17Z)) (MNXM1091529) + Phosphatidylethanolamine(16:0/18:2(9Z,12Z)) (MNXM1093849) = Triacylglycerol (16:1(9Z)/20:5(5Z,8Z,11Z,14Z,17Z)/18:2(9Z,12Z)) (MNXM1094207) + 1-hexadecanoyl-sn-glycero-3-phosphoethanolamine (MNXM32511)
Not balanced or not checked.
Compounds:
- 1,2-Diacyl-sn-glycerol(16:1(9Z)/20:5(5Z,8Z,11Z,14Z,17Z)) (MNXM1091529; biggM:12dgr1619Z205n3)
- Phosphatidylethanolamine(16:0/18:2(9Z,12Z)) (MNXM1093849; biggM:pe160182n6)
- Triacylglycerol (16:1(9Z)/20:5(5Z,8Z,11Z,14Z,17Z)/18:2(9Z,12Z)) (MNXM1094207; biggM:tag1619Z205n3182n6)
- 1-hexadecanoyl-sn-glycero-3-phosphoethanolamine (MNXM32511; chebi:73004), C21H44NO7P, charge 0, SMILES CCCCCCCCCCCCCCCC(=O)OC[C@@H](O)COP(=O)([O-])OCC[NH3+]

The same reaction in each source database:
- BiGG: 1-Acyl-sn-glycero-3-phosphoethanolamine (n-C16:0) + Triacylglycerol (16:1(9Z)/20:5(5Z,8Z,11Z,14Z,17Z)/18:2(9Z,12Z)) = 1,2-Diacyl-sn-glycerol(16:1(9Z)/20:5(5Z,8Z,11Z,14Z,17Z)) + Phosphatidylethanolamine(16:0/18:2(9Z,12Z))

Names: Phospholipid: diacylglycerol acyltransferase (16:1(9Z)/20:5(5Z,8Z,11Z,14Z,17Z)/18:2(9Z,12Z))

Source identifiers: BiGG PLDAGAT_HDE_EPA_LNA_PE_10_c
MetaNetX MNXR161316
